Organism: Paenibacillus sp. JDR-2
Source: RegPrecise 3
Regulator type: RNA regulatory element
Size: 2 genes in 1 operons
Method: comparative genomics reconstruction; positions are relative to the first gene's start codon

Regulated operons:
Operon cysE-cysS
  Element: TTAAAAAGCCATGAA... at -456 (score 48.3)
  cysE (Pjdr2_5705): Serine acetyltransferase (EC 2.3.1.30)
  cysS (Pjdr2_5704): Cysteinyl-tRNA synthetase (EC 6.1.1.16)

Regulon: T-box(Cys) regulon
Biological process: Amino acid metabolism
Effector: Cys-tRNA
Regulator family: RF00230
Regulog: T-box(Cys) - Bacillales
